MNXR172124: pterin deaminase

Reaction: H(+) + 2-amino-4,6-pteridinediol + H2O = NH4(+) + 2,4,6-Trihydroxypteridine
Mass and charge balanced.
Compounds:
- H(+) (MNXM1; mnx:PROTON), H, charge 1, SMILES [H+]
- 2-amino-4,6-pteridinediol (MNXM819674; chebi:233012), C6H5N5O2, charge 0, SMILES NC1=NC2=C(NC(=O)C=N2)C(=O)N1
- H2O (WATER; mnx:WATER), H2O, charge 0, SMILES [H]O[H]
- NH4(+) (MNXM729302; chebi:28938), H4N, charge 1, SMILES [H][N+]([H])([H])[H]
- 2,4,6-Trihydroxypteridine (MNXM819673; sabiorkM:30040), C6H4N4O3, charge 0, SMILES O=C1C=NC2=C(N1)C(O)=NC(O)=N2
EC numbers: 3.5.4.11 (pterin deaminase)

The same reaction in each source database:
- SABIO-RK 14228: H2O + Xanthopterin = NH3 + 2,4,6-Trihydroxypteridine
